One subsystem of  (BioModels MODEL2408040003), a genome-scale metabolic model of an unnamed organism: 7 reactions and 9 genes.

1. mannose-1-phosphate guanylyltransferase, EC 2.7.7.13
   H + GTP + D Mannose 1 phosphate -> Diphosphate + GDP D mannose  (cytosol)
   Genes: LdBPK_230120

2. D-sorbitol dehydrogenase, EC 1.1.1.9
   NAD+ + D-Sorbitol -> H + Nicotinamide adenine dinucleotide reduced + D_Fructose  (cytosol)
   Genes: LdBPK_330530

3. phosphomannomutase, EC 5.4.2.8
   D Mannose 1 phosphate <-> D Mannose 6 phosphate  (cytosol)
   Genes: LdBPK_362070

4. mannose-6-phosphate isomerase, EC 5.3.1.8
   D Mannose 6 phosphate <-> D Fructose 6 phosphate  (cytosol)
   Genes: LdBPK_321660

5. 6-phosphofructo-2-kinase, EC 2.7.1.105
   ATP + D Fructose 6 phosphate -> ADP + H + D Fructose 2 6 bisphosphate  (cytosol)
   Genes: LdBPK_260300 or LdBPK_030790

6. Fructose-2,6-bisphosphate 2-phosphatase, EC 3.1.3.46
   H2O + D Fructose 2 6 bisphosphate -> Phosphate + D Fructose 6 phosphate  (cytosol)
   Genes: LdBPK_070870 or LdBPK_360160

7. phosphomannomutase, EC 5.4.2.8
   D Mannose 1 phosphate <-> D Mannose 6 phosphate  (glycosome)
   Genes: LdBPK_343580

Genes: LdBPK_070870, LdBPK_360160, LdBPK_230120, LdBPK_260300, LdBPK_030790, LdBPK_330530, LdBPK_321660, LdBPK_362070, LdBPK_343580

Subsystem: *Fructose and mannose metabolism